Organism: Saccharomyces cerevisiae S288C
Location: Membrane; Multi-pass membrane protein
General function: Involved in transporter activity
Specific function: Required for active transport of urea

Metabolites
Urea; Spermidine; hydron

Gene Ontology
Component: cell part; membrane
Function: transporter activity
Process: transport; transmembrane transport; establishment of localization

References
PMID 8335627, PMID 8091229, PMID 17322287, PMID 16847258

Protein: Urea active transporter (DUR3, YHL016C, UniProt P33413)